Organism: Homo sapiens

Receptors in cell-cell communication lists:
1. GUCY2C (Guanylyl cyclase C): listed by Baccin 2019 (via LIANA), CellChatDB (via LIANA), CellChatDB v2, CellPhoneDB (via LIANA), CellTalkDB, Cellinker (via LIANA), ConnectomeDB2025, EMBRACE (via LIANA), Guide to Pharmacology (via LIANA), HPMR (via LIANA), ICELLNET (via LIANA), ICELLNET v2, LIANA consensus, LRdb, NicheNet v1, NicheNet v2, OmniPath ligrecextra, Qiao 2014, Ramilowski 2015, connectomeDB2020, iTALK; GUCA signalling; secreted signaling; secreted ligand; literature supported; stimulation; PMID 22384056, 23269669, 10845107, 10601865, 11889121, 1346555

Ligand: GUCA2A
Protein name: Guanylin